RFX5 (Homo sapiens): relations recorded in Comparative Toxicogenomics Database
Gene-to-gene relations here were derived automatically, often by joining two papers through a shared chemical. They need not mean that one gene acts on the other.

RFX5 has its expression controlled by INS [PMID 28628672].
RFX5 is affected by 3-isobutyl-1-methyl-7H-xanthine [PMID 28628672]; Arsenic [PMID 25304211]; FR900359 [PMID 37730182]; Resveratrol [PMID 23557933]; aristolochic acid A [PMID 33212167]; bis(2-chloroethyl) sulfide [PMID 25102026]; bisphenol A [PMID 28628672]; cadmium sulfate [PMID 12064557]; carbamazepine [PMID 25979313]; cisplatin [PMID 27392435]; cyclosporin A [PMID 20106945, 25562108, 27989131]; dexamethasone [PMID 28628672]; disodium selenite [PMID 18175754]; doxorubicin [PMID 29803840]; geraniol [PMID 27683099]; hydroquinone [PMID 31256213]; indometacin [PMID 28628672]; ivermectin [PMID 32959892]; leflunomide [PMID 24136188, 28988120]; methyl methanesulfonate [PMID 23649840]; methylparaben [PMID 31745603]; nickel atom [PMID 24768652]; paracetamol [PMID 21420995, 29067470, 33387578]; potassium chromate [PMID 22714537]; sunitinib [PMID 31533062].
RFX5 is affected by thapsigargin [PMID 22378314]; tris(2-butoxyethyl) phosphate [PMID 29024780]; valproic acid [PMID 23179753, 24935251, 25979313, 28001369, 29154799].